OptFlux repository model PpuMBEL1071: genome-scale metabolic model of Pseudomonas putida KT2440

The model has 1168 reactions, 1132 metabolites and 0 genes. Metabolites by compartment: cell 1132.
The model file names no subsystems; reactions are grouped by the subsystem or pathway that their identifiers have in BiGG, VMH, KEGG or MetaCyc, so a group may be only a fragment of its pathway.

Subsystems (reactions, genes):
- Reactions with no subsystem: 1070, 0
- Exchange and demand reactions: 96, 0
- Biomass and maintenance functions: 1, 0
- Triacylglycerol Synthesis: 1, 0

Biomass reaction Biomass: 0.2 RNA + 0.5 Protein + 0.03 CAV + 0.025 LPS + 0.3 PHOSPHOLIPID + 0.028 DNA + 2.9 ATP + 0.2266 PEPTIDO => 2.9 ADP + BIOMASS + 2.9 PI